Curated chemical-gene interactions, Comparative Toxicogenomics Database
Organism: Rattus norvegicus

Interactions in context:
- the compound inhibits the reaction [Capsaicin results in increased secretion of CALCA protein] (PMID 18809749)
- the compound binds to and results in increased activity of NPY1R protein (PMID 16714086)
- the compound inhibits the reaction [NPY1R protein results in increased susceptibility to Capsaicin] (PMID 16714086)

Effects on cell and tissue processes:
- AM 251 inhibits the reaction [the compound affects social behavior], in Basolateral Nuclear Complex (PMID 31622603)
- the compound affects social behavior, in Basolateral Nuclear Complex (PMID 31622603)
- the compound results in decreased startle response, in Basolateral Nuclear Complex (PMID 31622603)

Compound: neuropeptide Y, Leu(31)-Pro(34)- (MeSH C062259)
